miglustat
Homo sapiens, Comparative Toxicogenomics Database, MeSH C059896

Miglustat results in increased activity of protein mutant form:
- CFTR (PMID 18230692)

Interactions in context:
- miglustat inhibits the reaction [CANX protein binds to CFTR protein mutant form] (PMID 18230692)
- benzyloxycarbonylleucyl-leucyl-leucine aldehyde promotes the reaction [miglustat inhibits the reaction [CFTR protein mutant form inhibits the reaction [[Colforsin co-treated with Genistein] results in increased transport of Iodides]]] (PMID 18230692)
- benzyloxycarbonylleucyl-leucyl-leucine aldehyde promotes the reaction [miglustat results in increased activity of CFTR protein mutant form] (PMID 18230692)
- Brefeldin A inhibits the reaction [miglustat inhibits the reaction [CFTR protein mutant form inhibits the reaction [[Colforsin co-treated with Genistein] results in increased transport of Iodides]]] (PMID 18230692)
- Brefeldin A inhibits the reaction [miglustat results in increased activity of CFTR protein mutant form] (PMID 18230692)
- geldanamycin promotes the reaction [miglustat inhibits the reaction [CFTR protein mutant form inhibits the reaction [[Colforsin co-treated with Genistein] results in increased transport of Iodides]]] (PMID 18230692)
- geldanamycin promotes the reaction [miglustat results in increased activity of CFTR protein mutant form] (PMID 18230692)
- miglustat inhibits the reaction [CFTR protein mutant form inhibits the reaction [[Colforsin co-treated with Genistein] results in increased transport of Iodides]] (PMID 18230692)
- Thapsigargin promotes the reaction [miglustat inhibits the reaction [CFTR protein mutant form inhibits the reaction [[Colforsin co-treated with Genistein] results in increased transport of Iodides]]] (PMID 18230692)
- Thapsigargin promotes the reaction [miglustat results in increased activity of CFTR protein mutant form] (PMID 18230692)

Effects on cell and tissue processes:
- miglustat results in increased cell death, in HL-60 Cells (PMID 12769816)
- miglustat results in decreased glycosylation, in HL-60 Cells (PMID 12769816)
